Possible Homo sapiens genes, matched automatically to the figure's text: IRS1, IRS2, GRB10, TSC2, RHEB, MTOR, TTI1, DEPTOR

Caption: Mammalian or mechanistic target of rapamycin complex 1 (mTORC1) signaling pathway. The mTORC1 activate can be induced by hormones and growth factors (e.g., insulin, IGF-I, etc.) through a PI3K/Akt-mediated pathway, and by amino acids (mainly leucine) through Rag GTPases. On the other hand, activation of mTORC1 can be suppressed by rapamycin, mTORC1 downstream substrate Grb10, and energy deprivation-induced AMPK activation. Activated mTORC1 subsequently activates downstream S6K or inhibits 4E-BP1, resulting in protein translation, cellular proliferation, autophagy, or lipid metabolism.
Paper: Hypothalamic roles of mTOR complex I: integration of nutrient and hormone signals to regulate energy homeostasis. Fang Hu, et al. Am J Physiol Endocrinol Metab. 2016 Jun 1;310(11):E994-E1002. PMC4935144, F1
Pathway figure: Mammalian or mechanistic target of rapamycin complex 1 (mTORC1) signaling pathway
